DAHP synthase (DAHP synthase 1, DHS1, UniProt P29976)

Organism: Arabidopsis thaliana
Cofactors: Manganese
EC: 2.5.1.54

Function
3-Deoxy-D-arabinoheptulosonate 7-phosphate (DAHP) synthase, located in the chloroplast, is the first enzyme in a series of metabolic reactions known as the shikimate pathway, which is responsible for the biosynthesis of the amino acids phenylalanine, tyrosine, and tryptophan. Since it is the first enzyme in the shikimate pathway, it controls the amount of carbon entering the pathway (Wikipedia). In Arabidopsis thaliana, DAHP synthase is encoded by two differentially expressed genes (DHS1, DHS2) and one putative gene with high similarity to DHS1 (F12K8.24). It requires reduced thioredoxin (TRX) and a divalent cation (e.g. manganese) as cofactors for the aldol condensation of PEP and E4P to produce DAHP.

Reactions catalysed
Phosphoenolpyruvic acid + D-Erythrose 4-phosphate + Water => DAHP + Phosphate